Ortholog: galactosamine PTS system EIIB component
KEGG ortholog K10984
Symbol: agaB
EC: 2.7.1.-

## Reactions catalysed
* D-Galactosamine + Protein N(pi)-phospho-L-histidine <=> D-Galactosamine 6-phosphate + Protein histidine (R08367)

## Pathways
* Galactose metabolism (map00052)
* Amino sugar and nucleotide sugar metabolism (map00520)
* Metabolic pathways (map01100)
* Phosphotransferase system (PTS) (map02060)

## Functional classification
* KEGG Orthology (KO) > Brite Hierarchies > Protein families: signaling and cellular processes > Transporters
* Transporters > Phosphotransferase system (PTS) > Enzyme II > Galactosamine-specific II component

## Genes in model organisms
* Escherichia coli K-12 MG1655: agaB

## Cross-references
* COG: COG3444
* GO: 0008982
* TC: 4.A.6.1.5

## References
* Reizer J et al. Novel phosphotransferase genes revealed by bacterial genome sequencing: a gene cluster encoding a putative N-acetylgalactosamine metabolic pathway in Escherichia coli. Microbiology 142 ( Pt 2):231-50 (1996) PMID:8932697
* Brinkkotter A et al. Pathways for the utilization of N-acetyl-galactosamine and galactosamine in Escherichia coli. Mol Microbiol 37:125-35 (2000) doi:10.1046/j.1365-2958.2000.01969.x
